LRP11
Organism: Homo sapiens
Identifier: Q86VZ4
Protein name: Low-density lipoprotein receptor-related protein 11

Regulation collected from pathway and interaction resources:
LTF (Lactotransferrin) activates LRP11 [EMBRACE, Fantom5, HPMR, Ramilowski2015, Wang, connectomeDB2020, iTALK; PMID 1464627, 14596620]
AR (Androgen receptor) regulates transcription of LRP11 [HTRIdb; PMID 20610535]
FOXP3 (Forkhead box protein P3) regulates transcription of LRP11 [HTRIdb; PMID 20554955]

Intercellular roles and location: cell surface, extracellular, intracellular, plasma membrane transmembrane, receptor, transmembrane, transmembrane predicted